Purine biosynthetic pathway in M
The Mesorhizobium loti purB Gene Is Involved in Infection Thread Formation and Nodule Development in Lotus japonicus . Shin Okazaki, et al. J Bacteriol. 2007 Nov;189(22):8347-8352. PMC2168702, F1

Purine biosynthetic pathway in M. loti. Gene annotations and reaction steps are based on information from the Kyoto Encyclopedia of Genes and Genomes (KEGG; http://www.genome.ad.jp/kegg/). Genes are indicated in italics. PRPP, 5-phosphoribosyl pyrophosphate; AICAr, AICA riboside; FAICAR, 5-phosphoribosyl-5-formaminoimidazole-4-carboxamide; apt, adenine phosphoribosyltransferase gene; hpt, hypoxanthine phosphoribosyltransferase gene; xpt, xanthine phosphoribosyltransferase gene; ade, adenine deaminase gene; deoD, purine nucleoside phosphorylase gene; add, adenosine deaminase gene.

Automatic matches of the figure's words to Homo sapiens gene names (unchecked): NT5C2, ATIC, EMP2, WDTC1, PURB, MFAP1, BRAP
